Chpf (MGI:MGI:106576)
Organism: Mus musculus
Type: Gene Ontology causal activity model

Annotated activities:
- Chpf has glycosyltransferase activity [mutant phenotype: PMID 22952769]
- Chpf acts causally upstream of or within chondroitin sulfate proteoglycan biosynthetic process [mutant phenotype: PMID 22952769]
Other statements:
- Chpf has no recorded location [no data found: GO_REF:0000015]